Pathway figure: Road to The Red Carpet of Edible Crickets through Integration into the Human Food Chain with Biofunctions and Sustainability: A Review
Paper: Road to The Red Carpet of Edible Crickets through Integration into the Human Food Chain with Biofunctions and Sustainability: A Review. Varongsiri Kemsawasd, et al. Int J Mol Sci. 2022 Feb;23(3):1801. PMC8836810, F4

Caption: Inflammatory response pathway showing how crickets and their bioactive substances exhibit anti-inflammatory properties. ERK1/2: extracellular signal-regulated kinase 1/2; JNK: c-Jun N-terminal kinase; p38: p38 mitogen-activated protein kinases; TCFs: transcription factors; JAK-STAT: Janus kinase -signal transducer and activator of transcription; NF-κB: nuclear factor kappa B.
